EC 4.2.1.158: galactarate dehydratase (D-threo-forming) (BRENDA)
Reaction: galactarate = (2S,3R)-2,3-dihydroxy-5-oxohexanedioate + H2O
Class: Lyases > Carbon-oxygen lyases > Hydro-lyases
Synonyms: galactarate dehydratase (D-threo-forming), GalrD-II

Protein:
- OB2843 (Q8EMJ9); Oceanobacillus iheyensis, Oceanobacillus iheyensis DSM 14371 [Rakus 2009]

Substrates and products:
- galactarate -> 2-oxo-D-threo-4,5-dihydroxyadipate + H2O (product: i.e. (2S,3R)-2,3-dihydroxy-5-oxohexanedioate. Product is the enantiomer of the product obtained in the reaction catalyzed by bifunctional L-talarate/galactarate dehydratase. When the GalrD-II-catalyzed reaction is performed in D2O, the proS hydrogen is replaced with deuterium, i.e., the acid that facilitates the departure of the OH group is likely the acid that catalyzes the formation of the alpha-oxo-beta-methylene product); Oceanobacillus iheyensis, Oceanobacillus iheyensis DSM 14371 [Rakus 2009]

Metals and ions:
- Mg2+ (structure contains two Mg2+ ions); Oceanobacillus iheyensis [Rakus 2009]

KM:
- 0.62 mM for galactarate (pH 8.0, 30°C); Oceanobacillus iheyensis [Rakus 2009]

kcat:
- 6.8 s-1 for galactarate (pH 8.0, 30°C); Oceanobacillus iheyensis [Rakus 2009]

kcat/KM:
- 11 mM-1 s-1 for galactarate (pH 8.0, 30°C); Oceanobacillus iheyensis [Rakus 2009]

Variants:
- Y90F (catalytically impaired); Oceanobacillus iheyensis [Rakus 2009]

Crystal structure:
- wild-type and mutant Y90F. A Tyr 164-Arg 162 dyad is the base that initiates the reaction by abstraction of the alpha-proton and Tyr 90 is the acid that facilitates departure of the beta-OH leaving group. The structure contains two Mg2+ ions located 10.4 A from one another, with one located in the canonical position in the (beta/alpha)7beta-barrel, the second is located in a site within the capping domain; Oceanobacillus iheyensis [Rakus 2009]

Names used:
- galactarate dehydratase (D-threo-forming); Oceanobacillus iheyensis [Rakus 2009]
- GalrD-II; Oceanobacillus iheyensis [Rakus 2009]

References:
[Rakus 2009] Rakus, J.F.; Kalyanaraman, C.; Fedorov, A.A.; Fedorov, E.V.; Mills-Groninger, F.P.; Toro, R.; Bonanno, J.; Bain, K.; Sauder, J.M.; Burley, S.K.; Almo, S.C.; Jacobson, M.P.; Gerlt, J.A. Computation-facilitated assignment of the function in the enolase superfamily: a regiochemically distinct galactarate dehydratase from Oceanobacillus iheyensis (2009), Biochemistry, 48, 11546-11558.